Organism: Salmonella paratyphi B (strain ATCC BAA-1250 / SPB7)

Sub-pathway: UDP-4-deoxy-4-formamido-beta-L-arabinose from UDP-alpha-D-glucuronate
Step 1 of 3: Bifunctional polymyxin resistance protein ArnA, gene arnA (SPAB_00682), UniProt A9N5B2, EC 2.1.2.13, 1.1.1.305
  UDP-alpha-D-glucuronate + NAD(+) = UDP-beta-L-threo-pentopyranos-4-ulose + CO2 + NADH [RHEA:24702]
  UDP-4-amino-4-deoxy-beta-L-arabinose + (6R)-10-formyltetrahydrofolate = UDP-4-deoxy-4-formamido-beta-L-arabinose + (6S)-5,6,7,8-tetrahydrofolate + H(+) [RHEA:24706]
  Function: Bifunctional enzyme that catalyzes the oxidative decarboxylation of UDP-glucuronic acid (UDP-GlcUA) to UDP-4-keto-arabinose (UDP-Ara4O) and the addition of a formyl group to UDP-4-amino-4-deoxy-L-arabinose (UDP-L-Ara4N) to form UDP-L-4-formamido-arabinose (UDP-L-Ara4FN). The modified arabinose is attached to lipid A and is required for resistance to polymyxin and cationic antimicrobial peptides.
  Evidence for the pathway: by sequence model
Step 2 of 3: UDP-4-amino-4-deoxy-L-arabinose--oxoglutarate aminotransferase, gene arnB (SPAB_00684), UniProt A9N5B4, EC 2.6.1.87
  UDP-4-amino-4-deoxy-beta-L-arabinose + 2-oxoglutarate = UDP-beta-L-threo-pentopyranos-4-ulose + L-glutamate [RHEA:24710]
  Cofactors: pyridoxal 5'-phosphate
  Evidence for the pathway: by sequence model
Step 3 of 3: Bifunctional polymyxin resistance protein ArnA, gene arnA (SPAB_00682), UniProt A9N5B2, EC 2.1.2.13, 1.1.1.305
  UDP-alpha-D-glucuronate + NAD(+) = UDP-beta-L-threo-pentopyranos-4-ulose + CO2 + NADH [RHEA:24702]
  UDP-4-amino-4-deoxy-beta-L-arabinose + (6R)-10-formyltetrahydrofolate = UDP-4-deoxy-4-formamido-beta-L-arabinose + (6S)-5,6,7,8-tetrahydrofolate + H(+) [RHEA:24706]
  Function: Bifunctional enzyme that catalyzes the oxidative decarboxylation of UDP-glucuronic acid (UDP-GlcUA) to UDP-4-keto-arabinose (UDP-Ara4O) and the addition of a formyl group to UDP-4-amino-4-deoxy-L-arabinose (UDP-L-Ara4N) to form UDP-L-4-formamido-arabinose (UDP-L-Ara4FN). The modified arabinose is attached to lipid A and is required for resistance to polymyxin and cationic antimicrobial peptides.
  Evidence for the pathway: by sequence model

Pathway: UDP-4-deoxy-4-formamido-beta-L-arabinose biosynthesis (nucleotide-sugar biosynthesis) in Salmonella paratyphi B (strain ATCC BAA-1250 / SPB7).
